Possible Homo sapiens genes, matched automatically to the figure's text: IFNG, CD14, TLR4, PARP14, RELA, MIR130A, MERTK, CCL20, IRF1, TNF, CYBB, GBP2, NDUFS1, PKM

Caption: Predicted activation of macrophage classical activation signaling pathway in parenteral nutrition piglets. Pathway assessed in Ingenuity Pathway Analysis. Darker color demonstrates greater magnitude of pathway activation or inhibition
Paper: Inflammation drives pathogenesis of early intestinal failure-associated liver disease. Scott C. Fligor, et al. Sci Rep. 2024;14(NA). PMC10879484, F7
Pathway figure: Predicted activation of macrophage classical activation signaling pathway in parenteral nutrition piglets
